One subsystem of iECED1_1282, a genome-scale metabolic model of Escherichia coli ED1a: 14 reactions and 13 genes.

reaction | equation | compartment | EC | gene rule | PMID
S-adenosylhomocysteine nucleosidase | S-Adenosyl-L-homocysteine + H2O → Adenine + S-Ribosyl-L-homocysteine | cytosol | 3.2.2.9 | pfs [ECED1_0166] | -
S-ribosylhomocysteine cleavage enzyme | S-Ribosyl-L-homocysteine → 4,5-dihydroxy-2,3-pentanedione + L-Homocysteine | cytosol | 4.4.1.21 | luxS [ECED1_3141] | -
4,5-dihydroxy-2,3-pentanedione cyclization (spontaneous) | 4,5-dihydroxy-2,3-pentanedione → (2R,4S)-2-methyl-2,4-dihydroxydihydrofuran-3-one | cytosol | - | none (spontaneous) | -
(2R,4S)-2-methyl-2,3,3,4-tetrahydroxytetrahydrofuran synthesis (spontaneous) | H2O + (2R,4S)-2-methyl-2,4-dihydroxydihydrofuran-3-one → (2R,4S)-2-methyl-2,3,3,4-tetrahydroxytetrahydrofuran | cytosol | - | none (spontaneous) | -
4,5-dihydroxy-2,3-pentanedione cyclization (spontaneous) | 4,5-dihydroxy-2,3-pentanedione → H2O + 4-hydroxy-5-methyl-3(2H)-furanone | cytosol | - | none (spontaneous) | -
Methionine synthase | 5-Methyltetrahydrofolate + L-Homocysteine → H+ + L-Methionine + 5,6,7,8-Tetrahydrofolate | cytosol | 2.1.1.13 | metH [ECED1_4725] or metE [ECED1_4514] | -
Methionine adenosyltransferase | ATP + H2O + L-Methionine → S-Adenosyl-L-methionine + Phosphate + Diphosphate | cytosol | 2.5.1.6 | metK [ECED1_3405] | -
Methionine oxidation (spontaneous) | Hydrogen peroxide + L-Methionine → H2O + L-Methionine Sulfoxide | cytosol | - | none (spontaneous) | -
L-methionine-S-oxide reductase | L-Methionine Sulfoxide + Reduced thioredoxin → H2O + L-Methionine + Oxidized thioredoxin | cytosol | 1.8.4.14, 1.8.4.13 | (msrA [ECED1_5077] and trxC [ECED1_3014]) or (msrA [ECED1_5077] and trxA [ECED1_4466]) | -
Methionine oxidation 2 (spontaneous) | Hydrogen peroxide + L-Methionine → H2O + L-methionine-R-sulfoxide | cytosol | - | none (spontaneous) | -
L-methionine-R-sulfoxide reductase | L-methionine-R-sulfoxide + Reduced thioredoxin → H2O + L-Methionine + Oxidized thioredoxin | cytosol | 1.8.4.14 | (msrB [ECED1_1983] and trxC [ECED1_3014]) or (msrB [ECED1_1983] and trxA [ECED1_4466]) | -
Homoserine O-succinyltransferase | L-Homoserine + Succinyl-CoA → Coenzyme A + O-Succinyl-L-homoserine | cytosol | 2.3.1.46 | metA [ECED1_4720] | -
O-succinylhomoserine lyase (L-cysteine) | L-Cysteine + O-Succinyl-L-homoserine → L-Cystathionine + H+ + Succinate | cytosol | 2.5.1.48 | metB [ECED1_4642] | -
Cystathionine b-lyase | L-Cystathionine + H2O → L-Homocysteine + Ammonium + Pyruvate | cytosol | 4.4.1.8 | malY [ECED1_1822] or metC [ECED1_3658] | -

Genes: pfs, malY, metC, metA, metK, metH, metE, msrA, trxC, trxA, msrB, luxS, metB

Subsystem: Methionine Metabolism